One subsystem of Sco-GEM, a genome-scale metabolic model of Streptomyces coelicolor A3(2): 1 reaction and 1 gene.
The model file names no subsystems; reactions are grouped by the subsystem or pathway that their identifiers have in BiGG, VMH, KEGG or MetaCyc, so a group may be only a fragment of its pathway.

- H2O + Sedoheptulose 1,7-bisphosphate -> Phosphate + Sedoheptulose 7-phosphate in the cytoplasm. Phosphoric-monoester hydrolases (EC 3.1.3.11), encoded by glpX. Rhea 17464; KEGG R01845; MetaNetX MNXR104279.

Subsystem: Carbon fixation